Gibberellin A37 open lactone (cpd08657) in ModelSEED biochemistry

formula C20H26O6, charge -2, mass 362.0; SMILES C=C1C[C@]23C[C@H]1CC[C@H]2[C@]1(CO)CC[C@H](O)[C@@](C)(C(=O)[O-])[C@H]1[C@@H]3C(=O)[O-]; InChIKey UAKKWAVFAPTAOA-SQLMURCQSA-L

Synonyms: GA37; gibberellin A37

KEGG C11859; MetaCyc CPD-6202

Formed in:
- Gibberellin A14 => Gibberellin A37 open lactone (rxn04197)
- Gibberellin A15 open lactone => Gibberellin A37 open lactone (rxn04207)
- O2 + 2-Oxoglutarate + Gibberellin A15 open lactone => CO2 + Succinate + Gibberellin A37 open lactone (rxn24166, EC 1.14.11.-)
- O2 + 2-Oxoglutarate + Gibberellin A14 => CO2 + Succinate + Gibberellin A37 open lactone (rxn24319, EC 1.14.11.-)
Consumed in:
- Gibberellin A37 open lactone <=> 2 H+ + Gibberellin A36 (rxn04198)
- O2 + 2-Oxoglutarate + Gibberellin A37 open lactone => H2O + CO2 + Succinate + Gibberellin A36 (rxn24320, EC 1.14.11.-)
- O2 + 2-Oxoglutarate + Gibberellin A37 open lactone => CO2 + Succinate + H+ + Gibberellin A36 (rxn30905)